Text mining of the figure suggests these Homo sapiens genes: LRP1, MTOR, MMP9, SMO, SHH, GLI1, PTCH1, CAV1, MFSD2A

Caption: Major common pathways regulating BBB integrity after TBI and in AD. The BBB relies on three key structures for its physical barrier function: the BECs, tight junctions between BECs, and the basement membrane. The BECs exhibit low levels of vesicle trafficking, limiting transcellular transport or transcytosis, while tight junctions prevent uncontrolled paracellular passage. The basement membrane connects BECs with pericytes and astrocytes, forming the neurovascular unit and facilitating communication within this network. The function and integrity of the BBB are governed by multiple interacting pathways. Dysregulation of these pathways following TBI or in AD leads to increased BBB permeability. APOE4 and mTOR signaling trigger the activation of MMP-9, which degrades junction and basement membrane proteins, promoting uncontrolled paracellular passage. In contrast, activation of TGF-β, Shh, or Wnt signaling upregulates the expression of junction proteins, enhancing BBB stability and reducing this passage. Mfsd2a, a lipid transporter, cell-autonomously suppresses transcytosis at the BBB. Loss of Mfsd2a expression increases transcellular transport, while promoting its expression—such as through overexpression or WNT signaling—reduces this transport. Created with BioRender.com
Paper: Blood–brain barrier disruption: a pervasive driver and mechanistic link between traumatic brain injury and Alzheimer's disease. Bryan Sun, et al. Transl Neurodegener. 2025;14(NA). PMC11938631, F8
Pathway figure: Major common pathways regulating BBB integrity after TBI and in AD
